Organism: Legionella pneumophila (strain Paris)

Sub-pathway: deamido-NAD(+) from nicotinate D-ribonucleotide
Step 1 of 1: Probable nicotinate-nucleotide adenylyltransferase, gene nadD (lpp1299), UniProt Q5X5M1, EC 2.7.7.18
  nicotinate beta-D-ribonucleotide + ATP + H(+) = deamido-NAD(+) + diphosphate [RHEA:22860]
  Evidence for the pathway: by sequence model

Pathway: NAD(+) biosynthesis (cofactor biosynthesis) in Legionella pneumophila (strain Paris).
